Target: NAIF1
Organism: Homo sapiens
Identifier: Q69YI7
Protein name: Nuclear apoptosis-inducing factor 1

Regulation collected from pathway and interaction resources:
- AR (Androgen receptor) regulates transcription of NAIF1 [HTRIdb; PMID 20610535]
- FOXP3 (Forkhead box protein P3) regulates transcription of NAIF1 [HTRIdb; PMID 20554955]
- hsa-miR-125a targets the mRNA of NAIF1 [miRTarBase; PMID 26719710]

Intercellular roles and location: intracellular